Isochorismatase (entB, b0595, UniProt P0ADI4); also called 2,3 dihydro-2,3 dihydroxybenzoate synthase, Enterobactin synthase component B, Enterochelin synthase B, Isochorismate lyase

Organism: Escherichia coli K-12 MG1655
EC: 6.3.2.14, 3.3.2.1
Location: Cytoplasmic
General function: Involved in isochorismatase activity
Specific function: Required for production of 2,3-DHB. Also serves as an aryl carrier protein and plays a role in enterobactin assembly

Reactions
Water + isochorismate + Isochorismate => Pyruvic acid + 2,3-dihydroxy-2,3-dihydrobenzoate
6 Adenosine triphosphate + 3 L-Serine + 3 2,3-Dihydroxybenzoic acid => 6 Adenosine monophosphate + enterobactin + 6 Pyrophosphate + 3 Hydrogen ion

Pathways
2,3-dihydroxybenzoate biosynthesis (PW000751); Biosynthesis of siderophore group nonribosomal peptides (PW000760); Enterobactin Biosynthesis (PW002048); Biosynthesis of siderophore group nonribosomal peptides (ec01053)

Metabolites
(2,3-Dihydroxybenzoyl)adenylic acid; (2S,3S)-2,3-Dihydro-2,3-dihydroxybenzoate; 2,3-Dihydro-2,3-dihydroxybenzoic acid; 2,3-Dihydroxybenzoic acid; Adenosine monophosphate; Adenosine triphosphate; Hydrogen ion; Isochorismate; L-Serine; Pyruvic acid; Water

Gene Ontology
Function: acyl carrier activity; binding; catalytic activity; cofactor binding; ether hydrolase activity; hydrolase activity; hydrolase activity, acting on ether bonds; isochorismatase activity; leukotriene-A4 hydrolase activity; substrate-specific transporter activity; transporter activity
Process: metabolic process

References
PMID 9278503, PMID 9214294, PMID 16738553, PMID 2521622, PMID 2521621